MNXR196186: reaction in the MetaNetX namespace

Reaction: 5-Hydroxy-1-(4-hydroxyphenyl)-3-decanone = 1-(4-Hydroxyphenyl)-1-decene-3,5-dione
Not balanced or not checked.

The same reaction in each source database:
- KEGG R08798: 1-(4-Hydroxyphenyl)-1-decene-3,5-dione <=> 5-Hydroxy-1-(4-hydroxyphenyl)-3-decanone
